SEED subsystem: Serine Biosynthesis

Serine biosynthesis is a major metabolic pathway in E. coli. Its end product, serine, is not only used in protein synthesis, but also as a precursor for the biosynthesis of glycine, cysteine, tryptophan, and phospholipids. In addition, it directly or indirectly serves as a source of one-carbon units for the biosynthesis of various compounds.

===========VARIANT CODES:========================================

1.0 - can convert 3-phospho-serine to L-serine. This is also the first step in Glycine biosynthesis.

2.0 - has the capability to convert 3-phosphoglycerate to L-serine with a series of 3 reactions (SerA, SerC, SerB ) and also perform the role of the Variant #1 genomes

3.0 - only interconversion with Glycine (GlyA)

"x" after dot stands for a incomplete pathway.

Serine biosynthesis in plants proceeds by two pathways, the so called phosphorylated pathway and the glycolate pathway. In the phosphorylated pathway, serine is derived from 3-phosphoglycerate, an intermediate of glycolysis. This pathway also operates in bacteria, yeast, and animals.
In the glycolate pathway, which is part of photorespiration (photorespiration), serine is derived from glycolate via glycine. The glycolate pathway dominates in the photosynthetic tissues. Most of the serine produced in this pathway continues with the photorespiration pathway and is returned to Calvin cycle via hydroxypyruvate and glycerate. The phosphorylated pathway is thought to contribute to serine biosynthesis in the dark and in non-photosynthetic tissues. Genes of the phosphorylated pathway are upregulated by high salinity, flood and cold. It indicates that the phosphorylated pathway is also important in supplying serine under environmental stresse


==========for NMPDR organisms:==========================

The Vibrios, and Campylobacter are Variant #2.

The LI, PN,PY,SA are Variant #1.


http://biocyc.org://1555/ECOLI/class-subs-instances?object=Pathways




ScenarioInput CompoundsOutput CompoundsPaint on MapStatus in 240292.3



Glycine, serine and threonine metabolism (link to KEGG)